Relations of Homo sapiens PIK3R1 in PhosphoSitePlus, through Pathway Commons

PIK3R1 changes the state of AKT1 [PMID 1372019, 1374684, 1381348, 1652056, 2466336, 2833705 and 1447 more].
PIK3R1 controls phosphorylation of AKT1 [PMID 8524413, 8617294, 8978681, 9065430, 9108028, 9109420 and 1285 more].
PIK3R1 has its phosphorylation controlled by CSNK2A1 [PMID 14729945, 15932879, 28676499, 38419089]; INSR [PMID 8385099, 15592455, 15951569, 16497976, 16946300, 17016520 and 29 more]; PIK3CA [PMID 14729945, 15932879, 28676499, 38419089]; PRKACA [PMID 21743495, 23312004]; PRKD1 [PMID 19369195, 23129748, 23186163, 23749302, 24719451, 27251275 and 2 more]; RET [PMID 16153436]; SIK2 [PMID 19369195, 23129748, 23186163, 23749302, 24719451, 27251275 and 2 more].
PIK3R1 has its state changed by INSR [PMID 1375946, 1381348, 1718989, 7499247, 7513258, 8383963 and 62 more]; RET [PMID 1375946, 1381348, 1718989, 7499247, 7513258, 8383963 and 28 more].